7 reactions in ModelSEED biochemistry, ordered through shared intermediates.

1. unnamed reaction (rxn41295): L-Proline + ETR-Quinones <=> H+ + 1-Pyrroline-5-carboxylate + ETR-Quinols
2. RXN-8947.c (rxn25258): H2O + H+ + Malonyl-CoA + 1-Pyrroline-5-carboxylate => CoA + CO2 + (2S,5S)-trans-Carboxymethylproline. EC 2.3.1.226
3. RXN-8948.c (rxn25259): ATP + (2S,5S)-trans-Carboxymethylproline => PPi + AMP + H+ + (3S,5S)-Carbapenam-3-carboxylate. EC 6.3.3.6
4. RXN-8949.c (rxn25260): O2 + 2-Oxoglutarate + (3S,5S)-Carbapenam-3-carboxylate => H2O + CO2 + Succinate + 1-Carbapen-2-em-3-carboxylic acid. EC 1.14.20.3
5. RXN-8950.c (rxn25261): (3S,5S)-Carbapenam-3-carboxylate <=> (3S,5R)-carbapenam. dG'0 0.0 +/- 0.0 kcal/mol (eQuilibrator)
6. RXN-8952.c (rxn25262): (3S,5R)-carbapenam => 2 H+ + 1-Carbapen-2-em-3-carboxylic acid. dG'0 -14.8 +/- 0.7 kcal/mol (eQuilibrator)
7. unnamed reaction (rxn47354): Acceptor + (3S,5R)-carbapenam <=> 1-Carbapen-2-em-3-carboxylic acid + Donor-H2

The MetaCyc pathway above is (5R)-carbapenem carboxylate biosynthesis.
Classes: Antibiotic Biosynthesis; Secondary Metabolite Biosynthesis